Kinetic measurements of one enzymatic reaction
Homo sapiens: unspecific monooxygenase (EC 1.14.14.1).
  - forward direction; rate law Michaelis-Menten; pH 7.4, 37 °C; Vmax 7e-09 ± 1.483e-09 mol s^-1 g^-1, Km(Methadone) 0.000424 ± 9.2e-05 M, concentration(Methadone) 5e-05 to 0.0025 M
Homo sapiens: unspecific monooxygenase (EC 1.14.14.1), CYP19A1 (P11511). Source: Methadone metabolism by human placenta (PMID 15242824).
  - forward direction; tissue placenta; rate law Michaelis-Menten; pH 7.4, 37 °C; Vmax 1.05e-10 ± 3.833e-11 mol s^-1 g^-1, concentration(unknown compound) 4e-08 M, concentration(Methadone) 5e-05 to 0.002 M, Km(Methadone) 0.000334 ± 9.1e-05 M

Reaction: Methadone <-> Methanol + 2-Ethylidene-1,5-dimethyl-3,3-diphenylpyrrolidine (SABIO-RK)